Text mining of the figure suggests these Homo sapiens genes: BAD, PTEN, SRC, GRB2, RAF1

Caption: Angiogenesis pathway. The interaction between VEGF and VEGFR leads to the activation of downstream signaling which ultimately results in angiogenesis activation. Specific anti-angiogenic drugs such as bevacizumab, ramucirumab, aflibercept, and regorafenib block angiogenic cascade activation. Abbreviations: AKT/PKB: Protein Kinase B; BAD: BCL2 Associated Agonist Of Cell Death; Ca2+: Calcium ions; c-FOS: human homolog of the retroviral oncogene v-fos (FBJ murine osteosarcoma viral oncogene homolog); cPLA: Cytosolic phospholipase A; DAG: diacylglycerol; e-NOS: Endothelial-nitric oxide synthase 3; ERK: extracellular signal-regulated kinase; FAK: focal adhesion kinase; GRB2: Growth factor receptor-bound protein 2; HSP: heat shock proteins; IP3: Inositol trisphosphate; MAPK: mitogen-activated protein kinase; MEK: mitogen-activated protein kinase kinase; MKK3/6: mitogen-activated kinase kinases; PI3K: phosphatidylinositol 3-kinases; PIP: phosphatidylinositol phosphate; PKC: Protein kinase C; PLC: phospholipase C; PTEN: Phosphatase and tensin homolog, RAF: proto-oncogene serine/threonine-protein kinase; RAS: rat sarcoma; Sck: Shc-related adaptor protein; SHC: Src homology 2 domain containing; SOS: son of sevenless; SRC: Proto-oncogene tyrosine-protein kinase Src; VRAP: VEGFR-associated protein; VEGF: vascular endothelial growth factor; VEGFR2: vascular endothelial growth factor receptor-2.
Paper: Prediction of Response to Anti-Angiogenic Treatment for Advanced Colorectal Cancer Patients: From Biological Factors to Functional Imaging. Giuseppe Corrias, et al. Cancers (Basel). 2024 Apr;16(7):1364. PMC11011199, F2
Pathway figure: Prediction of Response to Anti-Angiogenic Treatment for Advanced Colorectal Cancer Patients: From Biological Factors to Functional Imaging
